# snail 2
KEGG ortholog K05706
Symbol: SNAI2, SLUG

[Pathways]
- Hippo signaling pathway (map04390)
- Adherens junction (map04520)

[Functional classification]
- KEGG Orthology (KO) > Brite Hierarchies > Protein families: genetic information processing > Transcription factors
- Transcription factors > Eukaryotic type > Zinc finger > Cys2His2 Snail

[Genes in model organisms]
- Homo sapiens (human): SNAI2
- Mus musculus (house mouse): Snai2
- Drosophila melanogaster (fruit fly): esg, sna, wor
- Caenorhabditis elegans (nematode): snai-1
- Rattus norvegicus (rat): Snai2
- Danio rerio (zebrafish): snai2

[References]
- Cohen ME et al. Human SLUG gene organization, expression, and chromosome map location on 8q. Genomics 51:468-71 (1998) PMID:9721220
- Ashraf SI et al. The mesoderm determinant snail collaborates with related zinc-finger proteins to control Drosophila neurogenesis. EMBO J 18:6426-38 (1999) doi:10.1093/emboj/18.22.6426
